Modulators of Wnt Signaling Pathway Implied in Dentin Pulp Complex Engineering: A Literature Review
Modulators of Wnt Signaling Pathway Implied in Dentin Pulp Complex Engineering: A Literature Review. Marion Florimond, et al. Int J Mol Sci. 2022 Sep;23(18):10582. PMC9502831, F1

Schematic illustration of the canonical Wnt pathway. (A). In the presence of Wnt ligands interacting with LRP5/6 and frizzled, the β-catenin degradation complex is sequestrated. Cytosolic accumulation of β-catenin leads to nuclear translocation and binding to transcription factors in the Lef/Tcf family. The resulting active transcriptional complex controls the expression of target genes involved in tissue generation, regeneration and, self-renewal. (B). In the absence of Wnt ligands, the interaction between DVL and axin leads to the phosphorylation of cytosolic β-catenin by a protein complex involving APC, axin, and GSK3. β-catenin is then degraded by ubiquitin-mediated proteolysis. LRP: lipoprotein receptor-related protein. DVL: dishevelled-APC: adenomatosis polyposis coli. GSK: glycogen synthase kinase. TCF/Lef1: T-cell factor/lymphoid enhancer factor. DPSCs: dental pulp stem cells. SCAPs: stem cells from apical papilla.

Candidate Homo sapiens genes, from OCR of the figure and alias matching: APC, CTNNB1, LRP6, LRP5, SMAD6
Candidate Mus musculus genes, from OCR of the figure and alias matching: Apc, Ctnnb1, Lrp6, Lrp5, Smad6, di
